# STAMBPL1
Organism: Homo sapiens
Identifier: Q96FJ0
Protein name: AMSH-like protease

Regulation collected from pathway and interaction resources:
1. AR (Androgen receptor) regulates transcription of STAMBPL1 [HTRIdb; PMID 20610535]
2. FOXP3 (Forkhead box protein P3) regulates transcription of STAMBPL1 [HTRIdb; PMID 20554955]
3. STAT6 (Signal transducer and activator of transcription 6) regulates transcription of STAMBPL1 [PAZAR; PMID 21828071]
4. Binding partners, no direction known: BAG4 [Cui2007, Wang]; CEP72 [HuRI, IntAct; PMID 25416956, 32296183]; CLTC [Cui2007, HINT, Wang; PMID 26496610, 33961781]; FZD2 [Cui2007, Wang]; GRIP1 [Cui2007, Wang]; MAGEA3 [HINT, HuRI, IntAct; PMID 33961781, 32296183]; MAGEA6 [HuRI, IntAct; PMID 25416956, 32296183]; RAB2A [HuRI, IntAct; PMID 21516116, 25416956, 32296183]; SMAD2 [CancerCellMap, Cui2007, HPRD, InnateDB, NetPath, SPIKE, Wang; PMID 14728725]; SMAD4 [Cui2007, Wang]; SMAD7 [CancerCellMap, Cui2007, HPRD, InnateDB, NetPath, SPIKE, Wang; PMID 14728725]; SRC [Cui2007, Wang]; TRIM27 [HuRI, IntAct; PMID 25416956, 32296183]; TRIP13 [HPRD, SPIKE; PMID 16189514]; UBC [BioGRID, HINT; PMID 18758443, 32636467]

Intercellular roles and location: intracellular
NetPath pathways: Thymic stromal lymphopoietin (TSLP); Transforming growth factor beta (TGF-beta) receptor